Interferon lambda receptor-ligand complex, IFNL3 variant
Organism: Homo sapiens
Complex Portal accession: CPX-6013
Also called: Type III IFN receptor-ligand complex; Interferon lambda receptor-ligand complex; IFNLR complex; Type III interferon receptor-ligand complex
Assembly: Heterotrimer

Receptor-ligand complex whose formation is triggered in response to viral infection to engage downstream signalling pathways that activate anti-viral responses. Following complex assembly TYK2 (P29597) and/or members of the JAK family of tyrosine-protein kinases are activated by reciprocal transphosphorylation. Subsequently, they phosphorylate several tyrosine residues in the membrane-distal, intracellular domains of IFNLR1 and IL10RB, which, in turn, recruit further effector proteins that propagate downstream signalling.

Properties: There are three different types of IFNs (I–III). Type III IFNs (lambda) comprise IFNL1-4. IFNLR1 and IL10RB are present as monomers at the plasma membrane of unstimulated cells, TYK2 and JAK1 are associated with the membrane-proximal part of the cytoplasmic domains of IL10RB and IFNLR1, respectively. Upon stimulus induction (e.g. viral infection), type III IFNs bind IFNLR1 and IL10RB triggering the formation of an active signalling complex.

Gene Ontology: cellular response to virus (GO:0098586); type III interferon receptor activity (GO:0034348); protein tyrosine kinase activity (GO:0004713); type III interferon signaling pathway (GO:0038196)

Components:
- IL10RB (Interleukin-10 receptor subunit beta, UniProt Q08334), 1 copy
- IFNLR1 (Interferon lambda receptor 1, UniProt Q8IU57), 1 copy
- IFNL3 (Interferon lambda-3, UniProt Q8IZI9), 1 copy

Evidence: biological system reconstruction evidence based on inference from background scientific knowledge used in manual assertion (ECO:0005547)
References: PMID 30936491